Category: RAB like GTPases
Organism: Homo sapiens
Source: HGNC, mainclass

Members (6):
- IFT22, IFT27, RABL2A, RABL2B, RABL3, RABL6